Text mining of the figure suggests these Mus musculus genes: oh, Hc, Meng

Caption: Biosynthetic pathways for the assembly of menaquinone. The deamination of AFL is shown in red. The pathway for menaquinone biosynthesis in E. coli is shown in blue.
Paper: Deamination of 6-Aminodeoxyfutalosine in Menaquinone Biosynthesis by Distantly Related Enzymes. Alissa M. Goble, et al. Biochemistry. ;52(37):10.1021/bi400750a. PMC3813303, F1
Pathway figure: Biosynthetic pathways for the assembly of menaquinone
